Shear stress–induced Ets-1 modulates protease inhibitor expression in microvascular endothelial cells
Shear stress–induced Ets-1 modulates protease inhibitor expression in microvascular endothelial cells. Malgorzata Milkiewicz, et al. J Cell Physiol. ;217(2):502-510. PMC3947630, F7

Shear stress sensors transduce signals leading to ERK1/2 phosphorylation and Thr38 phosphorylation of Ets-1. Increased transcriptional activity of Ets-1 leads to expression of target genes, including Ets-1 itself, PAI-1, TIMP-1 and TIMP-3.

Possible Homo sapiens genes, matched automatically to the figure's text: MAP2K2, MAPK13, MAPK12, MAPK3, MAP2K1, MAPK14, ETS1, MAPK1, MAPK11
